Berberine Predicted Metabolism Pathway (SMP0174644, PW176322)

Organism: Homo sapiens
Category: Metabolic

Description:
Metabolites of sildenafil are predicted with biotransformer.

Proteins:
Cytochrome P450 3A4 (CYP3A4, P08684)

Compounds and other labels in the diagram:
Berberine; Liver

References:
PMID 35536252, PMID 11181494, PMID 3460094, PMID 3267210